Glycerolipid metabolism in Corynebacterium striatum
Subsystem of iCstr1116FB23 (BioModels MODEL2304270004), a genome-scale metabolic model of Corynebacterium striatum. It holds 10 reactions and 15 genes.

- D-Glyceraldehyde + H+ + NADH <=> Glycerol + NAD+ in the default. Alcohol dehydrogenase (glycerol) (EC 1.1.1.21, 1.1.1.72), encoded by I6I73_09120 or I6I73_03205. Rhea 30027, 30028; KEGG R01036; MetaNetX MNXR95709.
- D-Glyceraldehyde + H+ + NADPH <=> Glycerol + NADP+ in the default. Alcohol dehydrogenase  glycerol  NADP (EC 1.1.1.2, 1.1.1.21, 1.1.1.372, 1.1.1.72), encoded by I6I73_02120. Rhea 23592, 23593; KEGG R01041; MetaNetX MNXR95711.
- ATP + Glycerol => ADP + Glycerol 3-phosphate + H+ in the default. Glycerol kinase (EC 2.7.1.30), encoded by I6I73_08755. Rhea 21644, 21645; KEGG R00847; MetaNetX MNXR100348.
- Glycerol 3-phosphate + H2O => Glycerol + Phosphate in the default. Glycerol-3-phosphatase (EC 3.1.3.2, 3.1.3.21), encoded by I6I73_01085 or I6I73_11245. KEGG R00841; MetaNetX MNXR99894.
- ATP + Dihydroxyacetone => ADP + Dihydroxyacetone phosphate + H+ in the default. Dihydroxyacetone kinase (EC 2.7.1.29), encoded by I6I73_11195. Rhea 15773, 15774; KEGG R01011; MetaNetX MNXR97361.
- Dihydroxyacetone + Phosphoenolpyruvate => Dihydroxyacetone phosphate + Pyruvate in the default. Dihydroxyacetone phosphotransferase (EC 2.7.1.121), encoded by (I6I73_00165 and I6I73_00180 and I6I73_00455) or (I6I73_00445 and I6I73_00455 and I6I73_00450). Rhea 18381, 18382; KEGG R01012; MetaNetX MNXR97364.
- D-Glucose 1-phosphate + H+ + UTP => Diphosphate + UDPglucose in the default. UTP-glucose-1-phosphate uridylyltransferase (irreversible) (EC 2.7.7.64, 2.7.7.9), encoded by I6I73_03550. Rhea 19889, 19890; KEGG R00289; MetaNetX MNXR143121.
- D-Glyceraldehyde + H2O + NAD+ => (R)-Glycerate + 2 H+ + NADH in the default. D-Glyceraldehyde dehydrogenase (EC 1.2.1.3), encoded by I6I73_08100 or I6I73_09120. Rhea 30783, 30784; KEGG R01752; MetaNetX MNXR100310.
- ATP + (R)-Glycerate => 3-Phospho-D-glycerate + ADP + H+ in the default. Glycerate kinase (EC 2.7.1.31), encoded by I6I73_11920. Rhea 23516, 23517; KEGG R01514; MetaNetX MNXR100328.
- ATP + (R)-Glycerate => D-Glycerate 2-phosphate + ADP + H+ in the default. Glycerate kinase (EC 2.7.1.165, 2.7.1.31), encoded by I6I73_11920. Rhea 27377, 27378; KEGG R08572; MetaNetX MNXR100329.